# guanylate cyclase activator 2
KEGG ortholog K25556
Symbol: GUCA2

## Pathways
Hormone signaling (map04081)

## Genes in model organisms
Homo sapiens (human): GUCA2A, GUCA2B
Mus musculus (house mouse): Guca2a, Guca2b
Rattus norvegicus (rat): Guca2a, Guca2b

## Cross-references
GO: 0030250

## References
Wiegand RC et al. Human guanylin: cDNA isolation, structure, and activity. FEBS Lett 311:150-4 (1992) PMID:1327879
Miyazato M et al. Cloning and characterization of a cDNA encoding a precursor for human uroguanylin. Biochem Biophys Res Commun 219:644-8 (1996) PMID:8605041
